Utilization of gluconate

Organism: Bacillus subtilis 168
Source: SubtiWiki functional category

Parent categories: Metabolism > Carbon metabolism > Utilization of specific carbon sources

Genes and their functions:
- gntK (BSU_40060): gluconate utilization
   product: gluconokinase
   EC: 2.7.1.12
   reaction: ATP + D-gluconate => 6-phospho-D-gluconate + ADP + H+ (according to UniProt)
- gntP (BSU_40070): gluconate uptake
   product: gluconate permease
   localization: cell membrane (according to UniProt)
- gntR (BSU_40050): regulation of gluconate utilization
   product: transcriptional repressor of the gluconate operon
   effectors: gluconate acts as molecular inducer
- gntZ (BSU_40080): gluconate utilization
   product: 6-phosphogluconate dehydrogenase
   EC: 1.1.1.44
   reaction: 6-phospho-D-gluconate + NAD+ => CO2 + D-ribulose 5-phosphate + NADH (according to UniProt)
